A compound

[Properties]
* Formula: C24H22O13
* Exact mass: 518.1060
* Mol weight: 518.42

[Reactions]
* Apigenin 7-O-beta-D-glucoside + Malonyl-CoA <=> this compound + CoA (R06821, EC 2.3.1.115)

[Classification]
* Lipids > PK  Polyketides > PK12 Flavonoids > PK1211 Flavones and Flavonols
* Phytochemical compounds > Flavonoids > Flavonoids > Flavones
* Glycosides > O-glycosides > Flavonoid glycosides > Flavones and flavonols

Name of this compound: Apigenin 7-(6''-malonylglucoside)
KEGG compound C10020
Also called: Apigenin 7-O-(6-malonyl-beta-D-glucoside)

[Cross-references]
* PubChem: 12206
* ChEBI: 166640
* LIPIDMAPS: LMPK12110373
* KNApSAcK: C00004175
* J-GLOBAL: J642.117B
